Ligand: Cd38
Organism: Mus musculus
Protein name: ADP-ribosyl cyclase/cyclic ADP-ribose hydrolase 1

Receptors in cell-cell communication lists:
1. Pecam1 (Platelet endothelial cell adhesion molecule): listed by Baccin 2020, ConnectomeDB2025, LIANA mouse consensus; inferred from the human pair; membrane ligand; curators' verdict: correct; PMID 26407101, 23308177